# Neurosporaxanthin
KEGG compound C08607
Also called: all-trans-Neurosporaxanthin

[Properties]
  Formula: C35H46O2
  Exact mass: 498.3498
  Mol weight: 498.74

[Reactions]
  4'-Apo-beta,psi-caroten-4'-al + NAD+ + H2O <=> Neurosporaxanthin + NADH + H+ (R09783, EC 1.2.1.82)

[Pathways]
  Carotenoid biosynthesis (map00906)
  Metabolic pathways (map01100)
  Biosynthesis of secondary metabolites (map01110)

[Modules]
  Neurosporaxanthin biosynthesis, fungi, lycopene => neurosporaxanthin (M01042)

[Classification]
  Lipids > PR  Prenol lipids > PR01 Isoprenoids > PR0107 C40 isoprenoids (tetraterpenes)
  Secondary metabolites in pathway maps [br08011.html] > Biosynthetic pathways and modules of secondary metabolites

[Cross-references]
  CAS: 2468-88-4
  PubChem: 10800
  ChEBI: 211238 7540
  LIPIDMAPS: LMPR01070206
  KNApSAcK: C00003781
  J-GLOBAL: J13.795B
